A compound

Properties:
  Formula: C7H8N4O2
  Exact mass: 180.0647
  Mol weight: 180.16

Reactions:
  Caffeine + NADH + H+ + Oxygen <=> this compound + NAD+ + Formaldehyde + H2O (R07971, EC 1.13.12.-)
  Caffeine + NADPH + H+ + Oxygen <=> this compound + NADP+ + Formaldehyde + H2O (R07972, EC 1.13.12.-)
  this compound + NADH + H+ + Oxygen <=> 3-Methylxanthine + NAD+ + Formaldehyde + H2O (R07973, EC 1.14.13.178)
  this compound + NADPH + H+ + Oxygen <=> 3-Methylxanthine + NADP+ + Formaldehyde + H2O (R07974, EC 1.14.13.178)
  this compound + NADH + H+ + Oxygen <=> 1-Methylxanthine + NAD+ + Formaldehyde + H2O (R07975, EC 1.14.13.179)
  this compound + NADPH + H+ + Oxygen <=> 1-Methylxanthine + NADP+ + Formaldehyde + H2O (R07976, EC 1.14.13.179)
  Xanthine + 2 S-Adenosyl-L-methionine <=> this compound + 2 S-Adenosyl-L-homocysteine (R08410)

Pathways:
  Caffeine metabolism (map00232)
  Biosynthesis of plant secondary metabolites (map01060)
  Biosynthesis of alkaloids derived from histidine and purine (map01065)
  Metabolic pathways (map01100)
  Biosynthesis of secondary metabolites (map01110)
  Microbial metabolism in diverse environments (map01120)

Classification:
  Phytochemical compounds > Alkaloids > Others > Purine alkaloids

This compound is Theophylline.
KEGG compound C07130
Also called: 1,3-Dimethylxanthine

Comment:
  Same as: D00371

Cross-references:
  CAS: 58-55-9
  PubChem: 9340
  ChEBI: 28177
  KNApSAcK: C00001510
  PDB-CCD: TEP[PDBj]
  J-GLOBAL: J2.333G
